Possible Homo sapiens genes, matched automatically to the figure's text: TRPC1, TRPC4, TRPC6, TRPC7, TRPC3
Possible Mus musculus genes, matched automatically to the figure's text: Trpc1, Trpc4, Trpc6, Trpc7, Trpc3

Caption: Scheme summarizing transient receptor potential canonical (TRPC) channel isoforms dysregulated under myocardial infarction (MI) and ischemia and reperfusion. TRPC1, 3, 4, 5, and 6 are upregulated in mouse and rat animal models of MI [,,]. Compelling evidence indicates that TRPC channel overexpression contributes to Ca2+ entry, mediating the activation of Ca2+-sensitive signaling pathways, such as calcineurin–NFAT, a critical pathway involved in apoptosis, cardiac hypertrophy, and fibrosis [,,,,]. TRPC proteins are likely also involved in cardiac repair-related processes. The protective role played by TRPC6 in wound healing is of note []. Other studies suggested a role of TRPC channels, such as TRPC5, in angiogenesis and revascularization triggered post ischemia [].
Paper: TRPC Channels: Dysregulation and Ca2+ Mishandling in Ischemic Heart Disease. Débora Falcón, et al. Cells. 2020 Jan;9(1):173. PMC7017417, F1
Pathway figure: Scheme summarizing transient receptor potential canonical (TRPC) channel isoforms dysregulated under myocardial infarction (MI) and ischemia and reperfusion
